# GSTM1 protein (gene GSTM1, UniProt A4IFG0, BMDBP02682)

Organism: Bos taurus
Type: enzyme
General function: Involved in glutathione transferase activity

## Associated metabolites
Glutathione